MNXR151862: Ferrocytochrome-c:Fe3+ oxidoreductase

Reaction: Fe(2+) (MNXM1370983) + Cytochrome c3 (MNXM731953) = Fe(3+) (MNXM1370984) + Cytochrome c2 (MNXM731962)
Mass and charge balanced.
EC numbers: 1.9.99.1 (Transferred entry: 1.9.98.1)

The same reaction in each source database:
- ModelSEED rxn03628 (Ferrocytochrome-c:Fe3+ oxidoreductase; R05318): Cytochrome c2+ + Fe+3 = Cytochrome c3+ + Fe+2
